Kncn mouse PMID:30254566
GO-CAM causal activity model. Organism: Mus musculus.

Activities:
1. activity of Kncn [PMID 30254566]
   occurs in: kinocilium [PMID 30254566]; cochlea auditory hair cell [PMID 30254566]

Gene products: Kncn